Methyldopa
organism not stated, Comparative Toxicogenomics Database, MeSH D008750

Methyldopa results in decreased activity of protein:
- DDC (PMID 4183532)

Interactions in context:
- TYR protein affects the metabolism of Methyldopa (PMID 8131222)

Effects on cell and tissue processes:
- Methyldopa promotes the reaction [Enalapril results in decreased regulation of blood pressure], in Cardiovascular System (PMID 2994984)
